One subsystem of iEcSMS35_1347, a genome-scale metabolic model of Escherichia coli SMS-3-5: 6 reactions and 10 genes.

reaction | equation | compartment | EC | gene rule | PMID
Glutaminase | L-Glutamine + H2O -> L-Glutamate + Ammonium | periplasm | 6.3.5.2, 4.3.3.6, 6.3.5.5, 1.4.7.1, 6.3.5.4, 3.5.1.2, 6.3.4.2, 1.4.1.13, 3.5.1.38 | ansB_1 [EcSMS35_3099] | -
Glutamine synthetase | ATP + L-Glutamate + Ammonium -> ADP + L-Glutamine + H+ + Phosphate | cytosol | 6.3.1.2 | glnA [EcSMS35_4255] or puuA [EcSMS35_1825] | -
Glutaminase | L-Glutamine + H2O -> L-Glutamate + Ammonium | cytosol | 6.3.5.2, 4.3.3.6, 6.3.5.5, 1.4.7.1, 6.3.5.4, 3.5.1.2, 6.3.4.2, 1.4.1.13, 3.5.1.38 | pabB [EcSMS35_1376] or glsA1 [EcSMS35_0528] or glsA2 [EcSMS35_1648] | -
Glutamate Decarboxylase | L-Glutamate + H+ -> 4-Aminobutanoate + CO2 | cytosol | 4.1.1.15 | gadA [EcSMS35_1680] | -
Glutamate dehydrogenase (NADP) | L-Glutamate + H2O + Nicotinamide adenine dinucleotide phosphate <-> 2-Oxoglutarate + H+ + Nicotinamide adenine dinucleotide phosphate - reduced + Ammonium | cytosol | 1.4.1.13, 1.4.1.3, 1.4.1.4 | gdhA [EcSMS35_1429] | -
Glutamate synthase (NADPH) | 2-Oxoglutarate + L-Glutamine + H+ + Nicotinamide adenine dinucleotide phosphate - reduced -> 2 L-Glutamate + Nicotinamide adenine dinucleotide phosphate | cytosol | 1.4.1.13 | gltB [EcSMS35_3508] and gltD [EcSMS35_3509] | -

Subsystem: Glutamate Metabolism